A compound

Properties
  Formula: C17H28NO14R

Reactions
  CMP-N-acetylneuraminate + this compound <=> CMP + alpha-N-Acetylneuraminyl-2,8-alpha-N-acetylneuraminyl-2,3-beta-D-galactosyl-R (R04564, EC 2.4.3.8)

This compound is alpha-N-Acetylneuraminyl-2,3-beta-D-galactosyl-R.
KEGG compound C04683

Comment
  Generic compound in reaction hierarchy

Cross-references
  PubChem: 7264
  ChEBI: 16361
